EC 2.7.11.4: [3-methyl-2-oxobutanoate dehydrogenase (acetyl-transferring)] kinase

Other names: BCK; BCKD kinase; BCODH kinase; branched-chain 2-oxo acid dehydrogenase kinase; branched-chain alpha-ketoacid dehydrogenase kinase; branched-chain keto acid dehydrogenase kinase; branched-chain oxo acid dehydrogenase kinase (phosphorylating)
Class: Transferases (EC 2.-.-.-) > Transferring phosphorus-containing groups (EC 2.7.-.-) > Protein-serine/threonine kinases (EC 2.7.11.-)
Reaction catalysed:
- L-seryl-[3-methyl-2-oxobutanoate dehydrogenase] + ATP = O-phospho-L-seryl-[3-methyl-2-oxobutanoate dehydrogenase] + ADP + H(+)
Rhea reactions: L-seryl-[3-methyl-2-oxobutanoate dehydrogenase] + ATP = O-phospho-L-seryl-[3-methyl-2-oxobutanoate dehydrogenase] + ADP + H(+) (RHEA:17301)
Comments:
- Has no activating compound but is specific for its substrate.
- A mitochondrial enzyme associated with the branched-chain 2-oxoacid dehydrogenase complex.
- Phosphorylation inactivates EC 1.2.4.4.
- Formerly EC 2.7.1.115.
Pathways recorded on its proteins:
- Protein modification (1)

Swiss-Prot proteins (4 in 4 organisms):
- Bos taurus (Bovine): BCKDK (Q2KJG8)
- Homo sapiens (Human): BCKDK (O14874)
- Mus musculus (Mouse): Bckdk (O55028)
- Rattus norvegicus (Rat): Bckdk (Q00972)
